# INPP5E (Phosphatidylinositol polyphosphate 5-phosphatase type IV, Q9NRR6), Homo sapiens

Lipid metabolism enzyme curated in SwissLipids (SLP:000001180). Curated reactions: 2.

- 1,2-diacyl-sn-glycero-3-phospho-1D-myo-inositol-3,4,5-trisphosphate + H2O => phosphate + 1,2-diacyl-sn-glycero-3-phospho-1D-myo-inositol-3,4-bisphosphate [RHEA:25529]
- H2O + 1,2-diacyl-sn-glycero-3-phospho-1D-myo-inositol-4,5-bisphosphate => phosphate + 1,2-diacyl-sn-glycero-3-phospho-1D-myo-inositol-4-phosphate [RHEA:22765]